EPRS1 (Homo sapiens): relations recorded in PathBank
These relations were computed from reaction records, so a cited paper may support only one of the underlying steps.

EPRS1 catalyses a step that follows the step catalysed by AARS1; AARS2; ABAT [PMID 7851425, 11238307]; ACSS1; ACSS2; ADSL; AMPD1; APRT; ASNS [PMID 2564390, 8188258]; CAD [PMID 19472, 4684686, 8188258, 8619816]; CARS1; DARS1; EARS2; ENPP1; FARSA; FARSB; FTCD [PMID 7901203, 8188258, 10773664, 12815595]; GARS1; GFPT1 [PMID 1460020, 8188258, 10198162, 11842094, 21310273]; GGT1 [PMID 9080, 19463, 2573352, 8188258, 8813074, 17924658 and 3 more]; GMPS [PMID 7706277, 8089153, 8188258, 23816837]; GOT1 [PMID 2241899, 3346220, 7113743, 7460273, 8188258, 11443076 and 2 more]; GOT2 [PMID 17442055, 21998747]; GPT [PMID 1931970]; GPT2 [PMID 11863375].
EPRS1 catalyses a step that follows the step catalysed by HARS1; HARS2; IARS1; KARS1; LARS1; MARS1; NADSYN1 [PMID 8188258, 12547821]; NARS1; NUDT5; PDE4D; PFAS [PMID 8110788, 8188258, 18388293]; PPAT [PMID 762062, 4348202, 4726295, 8106516, 8188258, 8380692 and 1 more]; PRPS1L1; QARS1; SARS1; SEPHS2; TARS1; TAT [PMID 6128088, 7999802, 8188258, 16602095, 16640556, 21153519]; TPK1; VARS1; WARS1; WARS2; YARS1.
EPRS1 catalyses a step that precedes the step catalysed by ABAT; ADSL; AK1 [PMID 1556743, 1988429, 2227938, 3290852, 8188258]; AMPD1 [PMID 1429593, 1556743, 1988429, 2227938, 3290852, 8052601 and 9 more]; APRT; ASNS; DARS1; ENPP1; FPGS; FTCD; GAD1; GCLC; GCLM; GOT1; GOT2; GPT; GPT2; NARS1; PPAT; PRPS1L1; SEPHS2; TAT.